rhazimal reductase
KEGG ortholog K27860
Symbol: RHR
EC: 1.1.1.440

Reactions catalysed:
  Rhazimol + NADP+ <=> Rhazimal + NADPH + H+ (R13377)

Pathways:
  Indole alkaloid biosynthesis (map00901)
  Biosynthesis of secondary metabolites (map01110)

Functional classification:
  Enzymes > 1. Oxidoreductases > 1.1  Acting on the CH-OH group of donors > 1.1.1  With NAD+ or NADP+ as acceptor > 1.1.1.440  rhazimal reductase

References:
  Wang Z et al. Deciphering and reprogramming the cyclization regioselectivity in bifurcation of indole alkaloid biosynthesis. Chem Sci 13:12389-12395 (2022) doi:10.1039/d2sc03612f
